Reaction: tRNA containing 2'-O-methylguanosine (MNXM1099734) + S-adenosyl-L-homocysteine (MNXM1102167) = tRNA containing guanosine (MNXM1099735) + (S)-S-adenosyl-L-methionine (MNXM1363766)
Not balanced or not checked.

The same reaction in each source database:
- SABIO-RK: S-Adenosyl-L-methionine + tRNA containing guanosine = S-Adenosyl-L-homocysteine + tRNA containing 2'-O-methylguanosine

Names: tRNA (guanosine(18)-2'-O)-methyltransferase
EC numbers: 2.1.1.34 (tRNA (guanosine(18)-2'-O)-methyltransferase)
Source identifiers: SABIO-RK 14414
MetaNetX MNXR172285
